Organism: Homo sapiens
Source: CollecTRI2
Regulator class: DNA-binding transcription factor
Content: signed links from curated resources and from text mining of abstracts (ExTRI2); counts in brackets are statements of an increase or a decrease

Activated targets (67):
- ABCB6 (ATP binding cassette subfamily B member 6 (LAN blood group)): ExTRI2; PMID 36575806
- AIRE (autoimmune regulator): ExTRI2; PMID 27941786
- APOBEC3F (apolipoprotein B mRNA editing enzyme catalytic subunit 3F): ExTRI2 (2 up, 0 down); PMID 19197360
- APOBEC3G (apolipoprotein B mRNA editing enzyme catalytic subunit 3G): ExTRI2 (2 up, 0 down); PMID 19197360
- ARHGAP29 (Rho GTPase activating protein 29): ExTRI2; PMID 37067748
- BRD4 (bromodomain containing 4): ExTRI2; PMID 30029633
- CCL4 (C-C motif chemokine ligand 4): CytReg; PMID 16473879
- CCL5 (C-C motif chemokine ligand 5): ExTRI2; PMID 36756120
- CD19 (CD19 molecule): ExTRI2; PMID 35867801
- CD38 (CD38 molecule): ExTRI2 (2 up, 0 down); PMID 36426217, 25505279
- CD4 (CD4 molecule): ExTRI2; PMID 37283516
- CHST4 (carbohydrate sulfotransferase 4): ExTRI2, TRRUST; PMID 22446378
- CSF2 (colony stimulating factor 2): ExTRI2; PMID 37449212, 24944195
- CX3CR1 (C-X3-C motif chemokine receptor 1): ExTRI2; PMID 34282329
- CXCR3 (C-X-C motif chemokine receptor 3): ExTRI2, TRRUST, DoRothEA_A (16 up, 0 down); PMID 14500650, 21540308, 27297951, 24575371, 19384057, 17923685, 26709219, 31747599 and 13 more
- CXCR5 (C-X-C motif chemokine receptor 5): ExTRI2; PMID 27425607
- DLX1 (distal-less homeobox 1): ExTRI2; PMID 31252405
- EOMES (eomesodermin): ExTRI2 (4 up, 1 down); PMID 28738016, 24516120, 22504655, 36330517, 35639959, 30246373, 32625207
- FASLG (Fas ligand): ExTRI2 (2 up, 0 down); PMID 29577371, 21182077
- FCGR3A (Fc gamma receptor IIIa): ExTRI2; PMID 34630413
- FUT7 (fucosyltransferase 7): ExTRI2, TRRUST, NTNU Curated (3 up, 0 down); PMID 17075044, 16099875
- GCNT1 (glucosaminyl (N-acetyl) transferase 1): ExTRI2; PMID 27505708
- GNRH1 (gonadotropin releasing hormone 1): ExTRI2; PMID 31252405
- GZMB (granzyme B): ExTRI2 (7 up, 1 down); PMID 37268957, 25717102, 33617602, 16708406, 23479229, 16034109, 24006458, 36756120 and 1 more
- GZMK (granzyme K): ExTRI2; PMID 36756120
- HAVCR2 (hepatitis A virus cellular receptor 2): ExTRI2; PMID 26214042, 20049876, 34926662, 27911104
- HLX (H2.0 like homeobox): ExTRI2; PMID 12055627, 16473830, 17505023, 16237092
- HOPX (HOP homeobox): ExTRI2; PMID 21061432
- ICAM1 (intercellular adhesion molecule 1): ExTRI2; PMID 16081786
- ICOS (inducible T cell costimulator): ExTRI2; PMID 17986443
- IFNG (interferon gamma): ExTRI2, TRRUST, GOA, SIGNOR, CytReg, NTNU Curated, DoRothEA_A (173 up, 11 down); PMID 17541280, 19348920, 20977921, 21540308, 12938094, 16498264, 16737784, 17705132 and 180 more
- IFNG-AS1 (IFNG regulatory antisense RNA 1): ExTRI2 (2 up, 0 down); PMID 32377535, 25225667, 22851706
- IL12RB2 (interleukin 12 receptor subunit beta 2): ExTRI2 (10 up, 0 down); PMID 12006974, 17114427, 19409816, 15131585, 14565860, 14657353, 15356135, 16034109 and 1 more
- IL13 (interleukin 13): ExTRI2, TRRUST, GOA, CytReg (6 up, 8 down); PMID 18504404, 19348920, 23232398, 17307869, 29155097, 24499286, 16476055, 21960548
- IL18RAP (interleukin 18 receptor accessory protein): ExTRI2; PMID 28187197
- IL1B (interleukin 1 beta): ExTRI2 (2 up, 1 down); PMID 23036692, 31231373, 19535625
- IL2RB (interleukin 2 receptor subunit beta): ExTRI2 (3 up, 0 down); PMID 16973386, 16273099, 17339440, 26709219, 16473879, 21511183, 21182077
- ITGAL (integrin subunit alpha L): ExTRI2; PMID 25556247
- ITGAX (integrin subunit alpha X): ExTRI2 (2 up, 1 down); PMID 23922396, 30353919, 35867801
- ITGB2 (integrin subunit beta 2): ExTRI2 (2 up, 0 down); PMID 37283516
- KIR2DL4 (killer cell immunoglobulin like receptor, two Ig domains and long cytoplasmic tail 4): ExTRI2; PMID 34630413
- KLRG1 (killer cell lectin like receptor G1): ExTRI2 (2 up, 0 down); PMID 25556247, 15719366
- KRT20 (keratin 20): ExTRI2; PMID 35867801
- MAF (MAF bZIP transcription factor): ExTRI2 (2 up, 0 down); PMID 32039762, 19414776
- NCR1 (natural cytotoxicity triggering receptor 1): ExTRI2; PMID 23334414
- NELFCD (negative elongation factor complex member C/D): ExTRI2, TRRUST (4 up, 0 down); PMID 21930963, 35438764, 12055627, 26731269
- NKG7 (natural killer cell granule protein 7): ExTRI2; PMID 36756120
- NOS2 (nitric oxide synthase 2): ExTRI2 (2 up, 0 down); PMID 26886778, 23520167
- NR1I3 (nuclear receptor subfamily 1 group I member 3): ExTRI2; PMID 29515240
- ONECUT2 (one cut homeobox 2): ExTRI2, HTRI (2 up, 0 down); PMID 18418398
- PRF1 (perforin 1): ExTRI2 (3 up, 0 down); PMID 29577371, 37769533, 36756120
- PTEN (phosphatase and tensin homolog): ExTRI2; PMID 25907832
- RETNLB (resistin like beta): ExTRI2; PMID 19714576
- RUNX3 (RUNX family transcription factor 3): ExTRI2 (3 up, 0 down); PMID 35860266, 17195845
- S1PR5 (sphingosine-1-phosphate receptor 5): ExTRI2 (3 up, 0 down); PMID 19808259, 32561537, 34677611
- SELP (selectin P): ExTRI2; PMID 16099875
- SELPLG (selectin P ligand): ExTRI2; PMID 27505708
- SPP1 (secreted phosphoprotein 1): ExTRI2 (3 up, 0 down); PMID 16286640, 16604075
- STAT1 (signal transducer and activator of transcription 1): ExTRI2; PMID 15539157, 22561605
- STAT4 (signal transducer and activator of transcription 4): ExTRI2; PMID 29524223
- SULT2A1 (sulfotransferase family 2A member 1): ExTRI2 (3 up, 0 down); PMID 21887788, 25829541, 27055914
- TLR2 (toll like receptor 2): ExTRI2 (2 up, 0 down); PMID 24903905, 16708406
- TNF (tumor necrosis factor): ExTRI2 (2 up, 0 down); PMID 37450574, 17923086, 35660024, 34462459, 19535625
- TOX2 (TOX high mobility group box family member 2): ExTRI2; PMID 25352127
- TP53 (tumor protein p53): ExTRI2; PMID 23608226
- YY1 (YY1 transcription factor): ExTRI2, TRRUST; PMID 21272048
- ZEB2 (zinc finger E-box binding homeobox 2): ExTRI2 (2 up, 0 down); PMID 26503444, 26503446, 32561537, 26503445

Repressed targets (62):
- CALR (calreticulin): ExTRI2; PMID 18506104
- KLRK1 (killer cell lectin like receptor K1): ExTRI2 (1 up, 1 down); PMID 36562825, 33348079
- PRDM1 (PR/SET domain 1): ExTRI2 (2 up, 2 down); PMID 21131593, 32561537, 31076359, 21182077, 22406686
- TGFB1 (transforming growth factor beta 1): ExTRI2 (1 up, 2 down); PMID 16648243, 22336200
- IL10 (interleukin 10): ExTRI2, TRRUST, SIGNOR, NTNU Curated (5 up, 14 down); PMID 21507199, 20154735, 22427644, 16177104, 27028319, 34926702, 18401353, 19535625 and 7 more
- TCF7 (transcription factor 7): ExTRI2; PMID 21518797
- PTGDR2 (prostaglandin D2 receptor 2): ExTRI2, TRRUST (0 up, 2 down); PMID 14500650
- MMP14 (matrix metallopeptidase 14): ExTRI2; PMID 26886778
- COL3A1 (collagen type III alpha 1 chain): ExTRI2; PMID 22336200
- ABHD3 (abhydrolase domain containing 3, phospholipase): ExTRI2; PMID 22430437
- IL23R (interleukin 23 receptor): ExTRI2; PMID 21702922, 17237380, 27193261
- MIR31 (microRNA 31): ExTRI2; PMID 30574141
- MUC5AC (mucin 5AC, oligomeric mucus/gel-forming): ExTRI2; PMID 24499286
- IL5 (interleukin 5): ExTRI2, CytReg (3 up, 3 down); PMID 23232398, 23934330, 15131585, 10761931, 22496903, 16476055, 19714576
- RORC (RAR related orphan receptor C): ExTRI2 (2 up, 5 down); PMID 27936495, 21151104, 21905017, 20471290, 22928727
- ITGAE (integrin subunit alpha E): ExTRI2; PMID 25308332
- CH25H (cholesterol 25-hydroxylase): ExTRI2; PMID 34623903
- GATA3 (GATA binding protein 3): ExTRI2, TRRUST, NTNU Curated, DoRothEA_A (0 up, 8 down); PMID 17075044, 16520391, 20068169, 23056858, 22901686, 18691059, 23509358, 23326300
- CD40LG (CD40 ligand): ExTRI2; PMID 29577371
- CCR4 (C-C motif chemokine receptor 4): ExTRI2, TRRUST (0 up, 2 down); PMID 14500650, 36164126
- IL17F (interleukin 17F): ExTRI2, CytReg (2 up, 2 down); PMID 21151104, 20131264, 20974984, 20471290, 34462459
- TNFSF10 (TNF superfamily member 10): ExTRI2 (1 up, 1 down); PMID 33348079, 26903480
- IL4 (interleukin 4): ExTRI2, TRRUST, SIGNOR, CytReg, NTNU Curated, DoRothEA_A (11 up, 24 down); PMID 17541280, 18504404, 19348920, 22521571, 16473879, 23232398, 17195845, 15684054 and 13 more
- AHR (aryl hydrocarbon receptor): ExTRI2 (0 up, 3 down); PMID 27936495, 37279078
- FOXP3 (forkhead box P3): ExTRI2 (2 up, 5 down); PMID 28473623, 34518282, 28849203, 19714576, 19818352, 27297951, 33329581, 23056858 and 1 more
- MUC5B (mucin 5B, oligomeric mucus/gel-forming): ExTRI2; PMID 24499286
- CCL2 (C-C motif chemokine ligand 2): ExTRI2; PMID 24499286
- HAND2 (heart and neural crest derivatives expressed 2): ExTRI2; PMID 35438764
- CXCL3 (C-X-C motif chemokine ligand 3): ExTRI2; PMID 25286244
- LAG3 (lymphocyte activating 3): ExTRI2; PMID 32075731
- ARG1 (arginase 1): ExTRI2 (1 up, 1 down); PMID 26886778, 37440306
- IL21 (interleukin 21): ExTRI2, CytReg (2 up, 1 down); PMID 15684054
- RPS6KA2 (ribosomal protein S6 kinase A2): ExTRI2 (1 up, 1 down); PMID 37067748
- LGMN (legumain): ExTRI2; PMID 30054205
- TREM1 (triggering receptor expressed on myeloid cells 1): ExTRI2 (1 up, 1 down); PMID 31275318, 27244892
- SOCS1 (suppressor of cytokine signaling 1): ExTRI2 (0 up, 3 down); PMID 21518797, 21182077
- BCL6 (BCL6 transcription repressor): ExTRI2 (0 up, 2 down); PMID 36575806, 22195747
- PDCD1 (programmed cell death 1): ExTRI2 (0 up, 6 down); PMID 33979613, 21623380, 28586108, 27789799, 26885856, 25032686, 37098069
- S100A16 (S100 calcium binding protein A16): ExTRI2; PMID 22430437
- IL17A (interleukin 17A): ExTRI2, CytReg (8 up, 17 down); PMID 21151104, 30965014, 20131264, 22412196, 30442915, 19783683, 24425064, 16670771 and 20 more
- CD40 (CD40 molecule): ExTRI2; PMID 19824916
- MMP13 (matrix metallopeptidase 13): ExTRI2; PMID 26886778
- LEP (leptin): ExTRI2; PMID 22901686
- CCL3 (C-C motif chemokine ligand 3): ExTRI2, CytReg (1 up, 2 down); PMID 16473879, 16410834
- IL2 (interleukin 2): ExTRI2, SIGNOR (1 up, 11 down); PMID 10761931, 16275766, 26330806, 15131585, 19050236, 23295363, 16708405
- IL2RA (interleukin 2 receptor subunit alpha): ExTRI2; PMID 15322210, 19824916
- RICTOR (RPTOR independent companion of MTOR complex 2): ExTRI2; PMID 25907832
- IL6 (interleukin 6): ExTRI2 (1 up, 4 down); PMID 22901686, 15158185, 23628948
- SOCS3 (suppressor of cytokine signaling 3): ExTRI2; PMID 21518797
- EZH1 (enhancer of zeste 1 polycomb repressive complex 2 subunit): ExTRI2; PMID 22430437
- IL7R (interleukin 7 receptor): ExTRI2 (0 up, 5 down); PMID 17698591, 23063332, 19380817, 33603753, 21182077
- CR2 (complement C3d receptor 2): ExTRI2; PMID 35867801
- IFNA1 (interferon alpha 1): ExTRI2 (1 up, 1 down); PMID 28636963, 38079221
- CXCR6 (C-X-C motif chemokine receptor 6): ExTRI2 (1 up, 1 down); PMID 32383173
- BCL2 (BCL2 apoptosis regulator): ExTRI2; PMID 32182234
- ITGAM (integrin subunit alpha M): ExTRI2 (1 up, 1 down); PMID 30353919, 23922396
- GSK3B (glycogen synthase kinase 3 beta): ExTRI2 (1 up, 1 down); PMID 37067748
- STAT3 (signal transducer and activator of transcription 3): ExTRI2; PMID 22928727
- IRF4 (interferon regulatory factor 4): ExTRI2 (0 up, 2 down); PMID 24249732
- IL22 (interleukin 22): ExTRI2 (1 up, 2 down); PMID 36631003, 20974984, 34462459, 36330517
- IL9 (interleukin 9): ExTRI2 (1 up, 4 down); PMID 27670243, 33068596
- CD44 (CD44 molecule (IN blood group)): ExTRI2; PMID 19824916

Targets with no sign in the literature, given a positive sign by the database's default rules (35):
- DUSP4 (dual specificity phosphatase 4): ExTRI2; PMID 35867801
- ST3GAL6 (ST3 beta-galactoside alpha-2,3-sialyltransferase 6): ExTRI2; PMID 16099875
- CORO1A (coronin 1A): ExTRI2; PMID 37435067
- IFNGR2 (interferon gamma receptor 2): ExTRI2; PMID 31076359
- FAS (Fas cell surface death receptor): ExTRI2; PMID 35867801
- EGR2 (early growth response 2): ExTRI2; PMID 37449212
- DAPP1 (dual adaptor of phosphotyrosine and 3-phosphoinositides 1): ExTRI2; PMID 35867801
- IL21R (interleukin 21 receptor): ExTRI2; PMID 35867801
- CD79B (CD79b molecule): ExTRI2; PMID 35867801
- BHLHE40 (basic helix-loop-helix family member e40): ExTRI2; PMID 37449212
- HLA-DQB2 (major histocompatibility complex, class II, DQ beta 2): ExTRI2; PMID 37832383
- HAMP (hepcidin antimicrobial peptide): ExTRI2; PMID 22675442
- CCL3L1 (C-C motif chemokine ligand 3 like 1): CytReg; PMID 16473879
- CCL17 (C-C motif chemokine ligand 17): ExTRI2; PMID 16410834
- IL1A (interleukin 1 alpha): ExTRI2; PMID 16410834
- IGHE (immunoglobulin heavy constant epsilon): ExTRI2; PMID 16874959
- SOX5 (SRY-box transcription factor 5): ExTRI2; PMID 35867801
- CD69 (CD69 molecule): ExTRI2; PMID 27125523
- REL (REL proto-oncogene, NF-kB subunit): ExTRI2; PMID 12235116
- SEC61B (SEC61 translocon subunit beta): ExTRI2; PMID 35867801
- RGS13 (regulator of G protein signaling 13): ExTRI2; PMID 31747599
- NCR3LG1 (natural killer cell cytotoxicity receptor 3 ligand 1): ExTRI2; PMID 29515240
- FOXA1 (forkhead box A1): ExTRI2; PMID 20068169
- HLA-DMB (major histocompatibility complex, class II, DM beta): ExTRI2; PMID 37832383
- IL36G (interleukin 36 gamma): ExTRI2; PMID 28680760, 23095752
- TGFBR1 (transforming growth factor beta receptor 1): ExTRI2; PMID 36835342
- CD2 (CD2 molecule): ExTRI2; PMID 21905017
- TNFRSF8 (TNF receptor superfamily member 8): ExTRI2; PMID 26696750
- GZMA (granzyme A): ExTRI2; PMID 22084435, 16204645
- BCL2L11 (BCL2 like 11): ExTRI2; PMID 25486906
- B3GAT1 (beta-1,3-glucuronyltransferase 1): ExTRI2; PMID 30825520
- SELE (selectin E): ExTRI2; PMID 16099875
- KLRB1 (killer cell lectin like receptor B1): ExTRI2; PMID 37769533
- CXCR4 (C-X-C motif chemokine receptor 4): ExTRI2; PMID 35867801, 26696750
- CXCR2 (C-X-C motif chemokine receptor 2): ExTRI2; PMID 30407218

Regulator: TBX21 (T-box transcription factor 21)
